RHEA:87631: (S,S)-2-(9Z-octadecenoyl)-sn-glycero-1-phospho-(2'-(9Z-octadecenoyl)-1'-sn-glycerol) + N-(acetyl)-sphing-4-enine = (S,S)-2-(9Z-octadecenoyl)-sn-glycero-1-phospho-(1'-sn-glycerol) + 1-(9Z-octadecenoyl)-N-(acetyl)-sphing-4-enine

Left side:
- (S,S)-2-(9Z-octadecenoyl)-sn-glycero-1-phospho-(2'-(9Z-octadecenoyl)-1'-sn-glycerol) [(S,S)-bis-(2-oleoylglycero)-1-phosphate(1−)]: CHEBI:139156; formula C42H78O10P, charge -1; SMILES CCCCCCCC/C=C\CCCCCCCC(=O)O[C@@H](CO)COP(=O)([O-])OC[C@H](CO)OC(=O)CCCCCCC/C=C\CCCCCCCC
- N-(acetyl)-sphing-4-enine [N-acetylsphingosine]: CHEBI:46979; formula C20H39NO3, charge 0; SMILES CCCCCCCCCCCCC/C=C/[C@@H](O)[C@H](CO)NC(C)=O
Right side:
- (S,S)-2-(9Z-octadecenoyl)-sn-glycero-1-phospho-(1'-sn-glycerol) [(S,S)-2-oleoylglycero-1-phospho-1'-glycerol(1−)]: CHEBI:139157; formula C24H46O9P, charge -1; SMILES CCCCCCCC/C=C\CCCCCCCC(=O)O[C@@H](CO)COP(=O)([O-])OC[C@@H](O)CO
- 1-(9Z-octadecenoyl)-N-(acetyl)-sphing-4-enine [1-O-oleoyl-N-acetylsphingosine]: CHEBI:76054; formula C38H71NO4, charge 0; SMILES CCCCCCCC/C=C\CCCCCCCC(=O)OC[C@H](NC(C)=O)[C@H](O)/C=C/CCCCCCCCCCCCC
Status: approved, chemically balanced.

Literature: PMID:38857781
